# palmitoyl-CoA:glycoprotein N-palmitoyltransferase
KEGG reaction R01952

[Equation]
Palmitoyl-CoA + Glycoprotein <=> CoA + N-Palmitoylglycoprotein

[Compounds]
  CoA (C00010, C21H36N7O16P3S)
  Palmitoyl-CoA (C00154, C37H66N7O17P3S)
  Glycoprotein (C00326)
  N-Palmitoylglycoprotein (C03412)

[Substrate-product pairs]
  CoA / Palmitoyl-CoA (RC00004)
